Curated chemical-gene interactions, Comparative Toxicogenomics Database
Organism: Ambystoma mexicanum

The compound results in increased expression of mRNA:
- MEIS1, MEIS2 (PMID 16107473)

The compound results in increased expression of protein:
- MEIS1, MEIS2 (PMID 16107473)

The compound results in decreased expression of mRNA:
- HOXA13 (PMID 16107473)

Compound: Tretinoin (MeSH D014212)
